epoxyqueuosine(34) in tRNA (cpd41932) in ModelSEED biochemistry

Formed in:
- S-Adenosyl-L-methionine + 7-aminomethyl-7-carbaguanosine(34) in tRNA <=> L-Methionine + H+ + Adenine + epoxyqueuosine(34) in tRNA (rxn50055)
Consumed in:
- Donor-H2 + epoxyqueuosine(34) in tRNA <=> H2O + Sulfur-Acceptors + queuosine(34) in tRNA (rxn50056)